Compound: (19E)-Geissoschizine
KEGG compound C02151
Also called: (+)-Geissoschizine; Methyl (16Z,19E)-16-formylcoryn-19-en-17-oate

## Properties
Formula: C21H24N2O3
Exact mass: 352.1787
Mol weight: 352.43

## Reactions
(19E)-Geissoschizine + NADP+ <=> 4,21-Dehydrogeissoschizine + NADPH (R03860, EC 1.3.1.36)
(19E)-Geissoschizine + [Reduced NADPH---hemoprotein reductase] + Oxygen <=> Polyneuridine aldehyde + [Oxidized NADPH---hemoprotein reductase] + 2 H2O (R05829, EC 1.14.19.81, 1.14.14.-)
(19E)-Geissoschizine + Oxygen + [Reduced NADPH---hemoprotein reductase] + H+ <=> 3,17-Didehydrostemmadenine + [Oxidized NADPH---hemoprotein reductase] + 2 H2O (R13342, EC 1.14.19.80)
(19E)-Geissoschizine + [Reduced NADPH---hemoprotein reductase] + Oxygen <=> Rhazimal + [Oxidized NADPH---hemoprotein reductase] + 2 H2O (R13378, EC 1.14.14.187)
(19E)-Geissoschizine + Oxygen + [Reduced NADPH---hemoprotein reductase] <=> Akuammicine + Formate + [Oxidized NADPH---hemoprotein reductase] + H2O (R13381, EC 1.14.19.80)

## Pathways
Indole alkaloid biosynthesis (map00901)
Metabolic pathways (map01100)
Biosynthesis of secondary metabolites (map01110)

## Modules
Vinblastine biosynthesis, geissoschizine => vinblastine (M00965)
Ajmaline biosynthesis, geissoschizine => ajmaline (M00979)
Strychnine biosynthesis, geissoschizine => strychnine (M00980)
Geissoschizine biosynthesis, tryptophan => geissoschizine (M00981)

## Classification
Phytochemical compounds > Alkaloids > Alkaloids derived from tryptophan and anthranilic acid > Indole alkaloids
Secondary metabolites in pathway maps [br08011.html] > Biosynthetic pathways and modules of secondary metabolites

## Cross-references
CAS: 439-66-7
PubChem: 5228
ChEBI: 17037
J-GLOBAL: J11.376J
